# tRNA-uridine uracilmutase
KEGG reaction R03020

## Equation
tRNA uridine <=> tRNA pseudouridine

## Compounds
  tRNA uridine (C00868, C9H13N2O9P(C5H8O6PR)n(C5H8O6PR)n)
  tRNA pseudouridine (C02764, C9H13N2O9P(C5H8O6PR)n(C5H8O6PR)n)

## Substrate-product pairs
  tRNA uridine / tRNA pseudouridine (RC00830)

## Enzymes
  tRNA pseudouridine38-40 synthase (EC 5.4.99.12)

## Cross-references
  RHEA: 54575
